ERFE (Homo sapiens): relations recorded in Comparative Toxicogenomics Database
This database curates links between chemicals and genes. Its gene-to-gene pairs are inferred by rule, often only because both genes are linked to the same chemical, so the cited papers may not show a direct effect.

ERFE has its expression controlled by NOG [PMID 27188386].
ERFE is affected by 17alpha-ethynylestradiol [PMID 20170705]; aflatoxin B1 [PMID 22100608]; all-trans-retinoic acid [PMID 33167477]; aristolochic acid A [PMID 33212167]; benzo[a]pyrene [PMID 32234424]; bisphenol A [PMID 20170705, 25181051]; cisplatin [PMID 19561079]; dorsomorphin [PMID 27188386]; doxorubicin [PMID 29803840]; entinostat [PMID 26272509, 27188386]; ethylparaben [PMID 37690743]; sodium arsenite [PMID 34032870]; valproic acid [PMID 25979313, 29154799].